# alpha-1,3/alpha-1,6-mannosyltransferase
KEGG ortholog K03843
Symbol: ALG2
EC: 2.4.1.132, 2.4.1.257

Reactions catalysed
  GDP-D-mannose + G00003 <=> GDP + G00004 (R05973)
  GDP-D-mannose + G00004 <=> GDP + G00005 (R06238)

Pathways
  N-Glycan biosynthesis (map00510)
  Various types of N-glycan biosynthesis (map00513)
  Metabolic pathways (map01100)

Modules
  N-glycan precursor biosynthesis (M00055)

Diseases
  Congenital disorders of glycosylation type I (H00118)
  Congenital myasthenic syndrome (H00770)

Functional classification
  KEGG Orthology (KO) > Brite Hierarchies > Protein families: metabolism > Glycosyltransferases
  Enzymes > 2. Transferases > 2.4  Glycosyltransferases > 2.4.1  Hexosyltransferases > 2.4.1.132  GDP-Man:Man1GlcNAc2-PP-dolichol alpha-1,3-mannosyltransferase
  Enzymes > 2. Transferases > 2.4  Glycosyltransferases > 2.4.1  Hexosyltransferases > 2.4.1.257  GDP-Man:Man2GlcNAc2-PP-dolichol alpha-1,6-mannosyltransferase
  Glycosyltransferases > N-Glycan biosynthesis > Dol-linked oligosaccharide
  Glycosyltransferase reactions [br08203.html] > Mannosyltransferase reactions

Genes in model organisms
  Homo sapiens (human): ALG2
  Mus musculus (house mouse): Alg2
  Drosophila melanogaster (fruit fly): Alg2
  Caenorhabditis elegans (nematode): algn-2
  Saccharomyces cerevisiae (budding yeast): ALG2
  Arabidopsis thaliana (thale cress): AT1G78800
  Rattus norvegicus (rat): Alg2
  Danio rerio (zebrafish): alg2
  Schizosaccharomyces pombe (fission yeast): alg2
  Oryza sativa japonica (Japanese rice): 4336813

Cross-references
  CAZy: GT4

References
  Thiel C et al. A new type of congenital disorders of glycosylation (CDG-Ii) provides new insights into the early steps of dolichol-linked oligosaccharide biosynthesis. J Biol Chem 278:22498-505 (2003) doi:10.1074/jbc.M302850200
